One subsystem of iUMNK88_1353, a genome-scale metabolic model of Escherichia coli UMNK88: 198 reactions and 172 genes (part 2 of 2).

101. 3-keto-L-gulonate 6-phosphate decarboxylase, EC 4.1.1.85
   3-keto-L-gulonate-6-phosphate + H+ → CO2 + L-Xylulose 5-phosphate  (cytosol)
   Genes: UMNK88_5143 or UMNK88_4366
   Rhea 14353, 14356; KEGG R07125; MetaNetX MNXR100935

102. L-xylulose 5-phosphate 3-epimerase, EC 5.-.-.-, 5.1.3.22
   L-Xylulose 5-phosphate → L-Ribulose 5-phosphate  (cytosol)
   Genes: UMNK88_5145
   Rhea 18498, 18500; KEGG R03244; MetaNetX MNXR105224

103. Cinnamate dioxygenase, EC 1.14.12.19
   Trans-Cinnamate + H+ + NADH + O2 → Cis-3-(3-carboxyethenyl)-3,5-cyclohexadiene-1,2-diol + NAD+  (cytosol)
   Genes: UMNK88_3191 and UMNK88_3192 and UMNK88_3193 and UMNK88_3195
   Rhea 25060, 25058; KEGG R06783; MetaNetX MNXR96722

104. 2,3-dihydroxycinnamate dehydrogenase, EC 1.3.1.87
   Cis-3-(3-carboxyethenyl)-3,5-cyclohexadiene-1,2-diol + NAD+ → 2,3-dihydroxicinnamic acid + H+ + NADH  (cytosol)
   Genes: UMNK88_3194
   Rhea 25068, 25067; KEGG R06785; MetaNetX MNXR97378

105. 2,3-diaminopropionate amonnia lyase, EC 4.3.1.15
   2,3-diaminopropionate + H2O → 2 Ammonium + Pyruvate  (cytosol)
   Genes: UMNK88_3563
   Rhea 22085, 22087; KEGG R00195; MetaNetX MNXR97138

106. Cytidine hydrolase, EC 3.2.2.3, 3.2.2.8
   Cytidine + H2O → Cytosine + D-Ribose  (cytosol)
   Genes: UMNK88_2707 or UMNK88_688 or UMNK88_28
   Rhea 27958, 27959; KEGG R02137; MetaNetX MNXR97040

107. Diacetylchitobiose-6-phosphate hydrolase
   Diacetylchitobiose-6-phosphate + H2O → N-Acetyl-D-glucosamine 6-phosphate + N-Acetyl-D-glucosamine  (cytosol)
   Genes: UMNK88_2198
   MetaNetX MNXR96671

108. Dihydropteridine reductase, EC 1.5.1.34
   6,7-Dihydropteridine + 3 H+ + NADPH → NADP+ + 5,6,7,8-tetrahydropteridine  (cytosol)
   Genes: nfnB [UMNK88_607]
   Rhea 17867, 17866; KEGG R07355; MetaNetX MNXR97443 Closed in the default model.

109. Dihydropteridine reductase (NADH), EC 1.5.1.34
   6,7-Dihydropteridine + 3 H+ + NADH → NAD+ + 5,6,7,8-tetrahydropteridine  (cytosol)
   Genes: nfnB [UMNK88_607]
   Rhea 17871, 17869; KEGG R07354; MetaNetX MNXR97444 Closed in the default model.

110. 2,5-diketo-D-gluconate reductase
   2,5-diketo-D-gluconate + H+ + NADPH → 2-Dehydro-L-gulonate + NADP+  (cytosol)
   Genes: UMNK88_215 or UMNK88_3767
   MetaNetX MNXR97489

111. 2-Dehydro-L-gulonate reductase to gluconate (NADH)
   2-Dehydro-L-gulonate + H+ + NADH → D-Gluconate + NAD+  (cytosol)
   Genes: UMNK88_4336
   MetaNetX MNXR94785

112. Gluconokinase, EC 2.7.1.12
   ATP + D-Gluconate → 6-Phospho-D-gluconate + ADP + H+  (cytosol)
   Genes: UMNK88_4206
   Rhea 19434, 19436; KEGG R01737; MetaNetX MNXR100390

113. 2-Dehydro-L-gulonate reductase to gluconate (NADPH)
   2-Dehydro-L-gulonate + H+ + NADPH → D-Gluconate + NADP+  (cytosol)
   Genes: UMNK88_4336
   MetaNetX MNXR94786

114. 2-dehydro-L-gulonate reductase (NADH)
   2-Dehydro-L-gulonate + H+ + NADH → L-Idonate + NAD+  (cytosol)
   Genes: UMNK88_4336
   MetaNetX MNXR94787

115. 2-dehydro-L-gulonate reductase (NADPH)
   2-Dehydro-L-gulonate + H+ + NADPH → L-Idonate + NADP+  (cytosol)
   Genes: UMNK88_4336
   MetaNetX MNXR94788

116. 2,5-diketo-D-gluconate reductase (NADH)
   2,5-diketo-D-gluconate + H+ + NADH → 5-Dehydro-D-gluconate + NAD+  (cytosol)
   Genes: UMNK88_4336
   Rhea 30103, 30105; MetaNetX MNXR97490

117. 2,5-diketo-D-gluconate reductase (NADPH), EC 1.1.1.215
   2,5-diketo-D-gluconate + H+ + NADPH → 5-Dehydro-D-gluconate + NADP+  (cytosol)
   Genes: UMNK88_4336
   Rhea 27637, 27635; KEGG R08879; MetaNetX MNXR97491

118. 2,3 dioxo-L-gulonate reductase, EC 1.1.1.130
   2,3-Dioxo-L-gulonate + H+ + NADH → 3-Dehydro-L-gulonate + NAD+  (cytosol)
   Genes: UMNK88_4360
   Rhea 21927, 21925; KEGG R02637; MetaNetX MNXR97688

119. 3-keto-L-gulonate kinase, EC 2.7.1.53
   3-Dehydro-L-gulonate + ATP → 3-keto-L-gulonate-6-phosphate + ADP + H+  (cytosol)
   Genes: UMNK88_4365
   Rhea 28222, 28223; KEGG R07127; MetaNetX MNXR94909

120. D(-)-tartrate dehydratase, EC 4.2.1.81
   D-tartrate → H2O + Oxaloacetate  (cytosol)
   Genes: UMNK88_2071
   Rhea 18289, 18291; KEGG R00340; MetaNetX MNXR97802

121. L-fucose isomerase, EC 5.3.1.3
   L-Fucose ⇌ L-fuculose  (cytosol)
   Genes: fucI [UMNK88_3487]
   MetaNetX MNXR99468

122. L-fuculokinase, EC 2.7.1.51
   ATP + L-fuculose → ADP + L-Fuculose 1-phosphate + H+  (cytosol)
   Genes: fucK [UMNK88_3488]
   Rhea 12376, 12378; KEGG R03241; MetaNetX MNXR99469

123. Fructose-1-phosphate kinase, EC 2.7.1.56
   ATP + D-Fructose 1-phosphate → ADP + D-Fructose 1,6-bisphosphate + H+  (cytosol)
   Genes: pfkB [UMNK88_2713]
   Rhea 14216, 14213; MetaNetX MNXR99652

124. Fructoselysine 3-epimerase
   Psicoselysine ⇌ Fructoselysine  (cytosol)
   Genes: UMNK88_4138
   Rhea 28391, 28390; MetaNetX MNXR99654

125. Fructoselysine Kinase
   ATP + Fructoselysine → ADP + Fructoselysine Phosphate + H+  (cytosol)
   Genes: UMNK88_4139
   MetaNetX MNXR99655

126. Glycerol-2-phosphate phosphatase, EC 3.1.3.19
   Glycerol 2-phosphate + H2O → Glycerol + Phosphate  (cytosol)
   Genes: UMNK88_3186
   Rhea 13106, 13108; KEGG R01043; MetaNetX MNXR99852

127. Glycerol 2-phosphate phosphatase (periplasmic), EC 3.1.3.19
   Glycerol 2-phosphate + H2O → Glycerol + Phosphate  (periplasm)
   Genes: UMNK88_4913
   Rhea 13106, 13108; KEGG R01043; MetaNetX MNXR99852

128. Galactarate dehydratase, EC 4.2.1.42
   D-Galactarate → 5-Dehydro-4-deoxy-D-glucarate + H2O  (cytosol)
   Genes: garD [UMNK88_3885]
   Rhea 16008, 16006; KEGG R05608; MetaNetX MNXR99955

129. 5-dehydro-4-deoxyglucarate aldolase, EC 4.1.2.20
   5-Dehydro-4-deoxy-D-glucarate → 2-Hydroxy-3-oxopropanoate + Pyruvate  (cytosol)
   Genes: garL [UMNK88_3882]
   Rhea 27727, 27726; KEGG R02754; MetaNetX MNXR100219

130. Hydroxypyruvate isomerase, EC 5.3.1.22
   Hydroxypyruvate ⇌ 2-Hydroxy-3-oxopropanoate  (cytosol)
   Genes: hyi [UMNK88_559]
   Rhea 11955, 11954; KEGG R01394; MetaNetX MNXR100692

131. Tartronate semialdehyde reductase, EC 1.1.1.60
   2-Hydroxy-3-oxopropanoate + H+ + NADH ⇌ (R)-Glycerate + NAD+  (cytosol)
   Genes: UMNK88_560 or UMNK88_3881
   Rhea 18846, 18845; KEGG R01745; MetaNetX MNXR100682

132. L-galactonate oxidoreductase, EC 1.1.1.
   L-Galactonate + NAD+ → H+ + NADH + D-Tagaturonate  (cytosol)
   Genes: UMNK88_5273
   Rhea 30184, 30186; MetaNetX MNXR99956

133. Glucuronate isomerase (D-galacturonate), EC 5.3.1.12
   D-Galacturonate ⇌ D-Tagaturonate  (cytosol)
   Genes: UMNK88_3848
   KEGG R01983; MetaNetX MNXR100469

134. Tagaturonate reductase, EC 1.1.1.58
   D-Altronate + NAD+ ⇌ H+ + NADH + D-Tagaturonate  (cytosol)
   Genes: UMNK88_1940
   Rhea 17816, 17814; KEGG R02555; MetaNetX MNXR104710

135. Galactonate dehydratase, EC 4.2.1.140, 4.2.1.6
   D-Galactonate → 2-Dehydro-3-deoxy-D-galactonate + H2O  (cytosol)
   Genes: UMNK88_4502
   Rhea 18651, 18652; KEGG R03033; MetaNetX MNXR99957

136. 2-dehydro-3-deoxygalactonokinase, EC 2.7.1.58, 2.7.1.178
   2-Dehydro-3-deoxy-D-galactonate + ATP → 2-Dehydro-3-deoxy-D-galactonate 6-phosphate + ADP + H+  (cytosol)
   Genes: UMNK88_4504
   Rhea 16527, 16525; KEGG R03387; MetaNetX MNXR97213

137. Aldose-1-epimerase, EC 5.1.3.3
   Beta D-Galactose → D-Galactose  (periplasm)
   Genes: galM [UMNK88_795]
   Rhea 28677, 28675; MetaNetX MNXR99987

138. A-galactosidase (melibiose), EC 3.2.1.22
   H2O + Melibiose → D-Galactose + D-Glucose  (cytosol)
   Genes: UMNK88_4983
   MetaNetX MNXR138470

139. Galactokinase, EC 2.7.1.6
   ATP + D-Galactose ⇌ ADP + Alpha-D-Galactose 1-phosphate + H+  (cytosol)
   Genes: UMNK88_2590 or galK [UMNK88_796]
   Rhea 13556, 13554; KEGG R01092; MetaNetX MNXR99985

140. Glucarate dehydratase, EC 4.2.1.40
   D-Glucarate → 5-Dehydro-4-deoxy-D-glucarate + H2O  (cytosol)
   Genes: UMNK88_3471 or gudD [UMNK88_3470]
   Rhea 14574, 14576; KEGG R02752; MetaNetX MNXR100220

141. Glucuronate isomerase (D-glucuronate), EC 5.3.1.12
   D-Glucuronate ⇌ D-Fructuronate  (cytosol)
   Genes: UMNK88_3848
   Rhea 13051, 13050; KEGG R01482; MetaNetX MNXR100468

142. Mannonate oxidoreductase, EC 1.1.1.57
   D-Mannonate + NAD+ ⇌ D-Fructuronate + H+ + NADH  (cytosol)
   Genes: UMNK88_5244
   Rhea 15729, 15732; KEGG R02454; MetaNetX MNXR101389

143. Hydroxypyruvate reductase (NADH), EC 1.1.1.26, 1.1.1.29, 1.1.1.81
   H+ + Hydroxypyruvate + NADH → (R)-Glycerate + NAD+  (cytosol)
   Genes: UMNK88_1296 or UMNK88_4336
   Rhea 17906, 17907; KEGG R01388; MetaNetX MNXR100325

144. Hydroxypyruvate reductase (NADPH), EC 1.1.1.79, 1.1.1.81
   H+ + Hydroxypyruvate + NADPH → (R)-Glycerate + NADP+  (cytosol)
   Genes: UMNK88_1296 or UMNK88_4336
   Rhea 18660, 18659; KEGG R01392; MetaNetX MNXR100336

145. Lyxose isomerase, EC 5.3.1.-
   L-Lyxose → L-Xylulose  (cytosol)
   Genes: rhaA [UMNK88_4739]
   KEGG R01906; MetaNetX MNXR138561

146. L-xylulokinase, EC 2.7.1.53
   ATP + L-Xylulose → ADP + H+ + L-Xylulose 5-phosphate  (cytosol)
   Genes: araB [UMNK88_61] or UMNK88_4365
   Rhea 18871, 18872; KEGG R01901; MetaNetX MNXR138925

147. Malate decarboxylating oxidoreductase (decarboxylating), EC 1.1.1.83
   D-Malate + NAD+ → CO2 + NADH + Pyruvate  (cytosol)
   Genes: UMNK88_2269
   Rhea 18366, 18365; KEGG R00215; MetaNetX MNXR101339

148. 2-O-alpha-mannosyl-6-phosphate-D-glycerate hydrolase, EC 3.2.1.170
   H2O + 2(alpha-D-Mannosyl-6-phosphate)-D-glycerate → (R)-Glycerate + D-Mannose 6-phosphate  (cytosol)
   Genes: UMNK88_768
   KEGG R09645; MetaNetX MNXR101397

149. Mannose 6-phosphate phosphatase
   H2O + D-Mannose 6-phosphate → D-Mannose + Phosphate  (cytosol)
   Genes: UMNK88_862
   Rhea 28556, 28557; MetaNetX MNXR101671

150. Hexokinase (D-mannose:ATP), EC 2.7.1.1, 2.7.1.7
   ATP + D-Mannose → ADP + H+ + D-Mannose 6-phosphate  (cytosol)
   Rhea 11028, 11030; KEGG R01326; MetaNetX MNXR95795

151. Phosphomannomutase, EC 5.4.2.8
   D-Mannose 1-phosphate ⇌ D-Mannose 6-phosphate  (cytosol)
   Genes: UMNK88_2593
   Rhea 11141, 11143; KEGG R01818; MetaNetX MNXR101729

152. B-galactosidase, EC 3.2.1.23, 3.2.1.108
   H2O + Lactose → D-Galactose + D-Glucose  (cytosol)
   Genes: UMNK88_394
   Rhea 10077, 10078; KEGG R06114, R01100; MetaNetX MNXR101000

153. B-galactosidase, EC 3.2.1.23, 3.2.1.108
   H2O + Lactose → D-Galactose + D-Glucose  (periplasm)
   Genes: UMNK88_2675
   Rhea 10077, 10078; KEGG R06114, R01100; MetaNetX MNXR101000

154. D-mannonate hydrolyase, EC 4.2.1.8
   D-Mannonate → 2-Dehydro-3-deoxy-D-gluconate + H2O  (cytosol)
   Genes: uxuA [UMNK88_5243]
   Rhea 20098, 20097; KEGG R05606; MetaNetX MNXR138624

155. Phosphoglycolate phosphatase, EC 3.1.3.18
   2-Phosphoglycolate + H2O → Glycolate + Phosphate  (cytosol)
   Genes: UMNK88_4151
   Rhea 14369, 14371; KEGG R01334; MetaNetX MNXR102543

156. Glycolate oxidase
   Glycolate + Ubiquinone-8 → Glyoxylate + Ubiquinol-8  (cytosol)
   Genes: glcD [UMNK88_3729] and UMNK88_3727 and UMNK88_3728
   MetaNetX MNXR100339

157. Glycolate oxidase
   Glycolate + Menaquinone 8 → Glyoxylate + Menaquinol 8  (cytosol)
   Genes: glcD [UMNK88_3729] and UMNK88_3727 and UMNK88_3728
   MetaNetX MNXR100340

158. Glycolate oxidase
   2-Demethylmenaquinone 8 + Glycolate → 2-Demethylmenaquinol 8 + Glyoxylate  (cytosol)
   Genes: glcD [UMNK88_3729] and UMNK88_3727 and UMNK88_3728
   MetaNetX MNXR100341

159. 2-Oxobutanoate formate lyase, EC 2.3.1.54
   2-Oxobutanoate + CoA → Formate + Propanoyl-CoA  (cytosol)
   Genes: ((pflA [UMNK88_1054] and pflB [UMNK88_1055]) and UMNK88_3232) or (pflA [UMNK88_1054] and pflB [UMNK88_1055]) or (pflA [UMNK88_1054] and pflB [UMNK88_3869])
   Rhea 28055, 28056; KEGG R06987; MetaNetX MNXR102135

160. Formyl-CoA Transferase, EC 2.8.3.16
   Formyl-CoA(4-) + Oxalate ⇌ Formate + Oxalyl-CoA  (cytosol)
   Genes: frc [UMNK88_2972]
   Rhea 16546, 16545; KEGG R07290; MetaNetX MNXR99616

161. Oxalyl-CoA decarboxylase, EC 4.1.1.8
   H+ + Oxalyl-CoA → CO2 + Formyl-CoA(4-)  (cytosol)
   Genes: oxc [UMNK88_2971]
   Rhea 19335, 19336; KEGG R01908; MetaNetX MNXR102239

162. Phytase (periplasm)
   6 H2O + Myo-Inositol hexakisphosphate → Myo-Inositol + 6 Phosphate  (periplasm)
   Genes: UMNK88_1135
   MetaNetX MNXR102659

163. Phosphopentomutase 2 (deoxyribose), EC 5.4.2.7
   2-Deoxy-D-ribose 1-phosphate ⇌ 2-Deoxy-D-ribose 5-phosphate  (cytosol)
   Genes: deoB [UMNK88_5302]
   Rhea 25208, 27660; KEGG R02749; MetaNetX MNXR103116

164. Deoxyribose-phosphate aldolase, EC 4.1.2.4
   2-Deoxy-D-ribose 5-phosphate → Acetaldehyde + Glyceraldehyde 3-phosphate  (cytosol)
   Genes: deoC [UMNK88_5300]
   Rhea 12823, 12822; KEGG R01066; MetaNetX MNXR97787

165. Phenylpropanoate Dioxygenase, EC 1.14.12.19
   H+ + NADH + O2 + Phenylpropanoate → Cis-3-(3-carboxyethyl)-3,5-cyclohexadiene-1,2-diol + NAD+  (cytosol)
   Genes: UMNK88_3191 and UMNK88_3192 and UMNK88_3193 and UMNK88_3195
   Rhea 20359, 20357; MetaNetX MNXR103134

166. 2,3-dihydroxyphenylpropionate dehydrogenase, EC 1.3.1.87
   Cis-3-(3-carboxyethyl)-3,5-cyclohexadiene-1,2-diol + NAD+ → 3-(2,3-Dihydroxyphenyl)propanoate + H+ + NADH  (cytosol)
   Genes: UMNK88_3194
   Rhea 25065, 25062; MetaNetX MNXR97434

167. Ribose 1-phosphokinase
   ATP + Alpha-D-Ribose 1-phosphate → ADP + H+ + D-Ribose 1,5-bisphosphate  (cytosol)
   Rhea 29776, 29775; MetaNetX MNXR103408

168. Ribose-1,5-bisphosphokinase, EC 2.7.4.23
   ATP + D-Ribose 1,5-bisphosphate → ADP + 5-Phospho-alpha-D-ribose 1-diphosphate  (cytosol)
   Genes: phnN [UMNK88_4960]
   Rhea 20110, 20111; KEGG R06836; MetaNetX MNXR103407

169. Ribose 5-phosphate phosphatase
   H2O + Alpha-D-Ribose 5-phosphate → Phosphate + D-Ribose  (periplasm)
   Genes: UMNK88_4913
   MetaNetX MNXR103410

170. L-rhamnose isomerase, EC 5.3.1.14
   L-Rhamnose ⇌ L-Rhamnulose  (cytosol)
   Genes: rhaA [UMNK88_4739]
   Rhea 23161, 23163; KEGG R02437; MetaNetX MNXR104038

171. Rhamnulokinase, EC 2.7.1.5
   ATP + L-Rhamnulose → ADP + H+ + L-Rhamnulose 1-phosphate  (cytosol)
   Genes: rhaB [UMNK88_4740]
   Rhea 20119, 20117; KEGG R03014; MetaNetX MNXR104039

172. L(+)-tartrate dehydratase, EC 4.2.1.32
   L-tartrate → H2O + Oxaloacetate  (cytosol)
   Genes: UMNK88_3813 and UMNK88_3814
   Rhea 15413, 15416; KEGG R00339; MetaNetX MNXR104718

173. Taurine dioxygenase, EC 1.14.11.17
   2-Oxoglutarate + O2 + Taurine → Aminoacetaldehyde + CO2 + H+ + Sulfite + Succinate  (cytosol)
   Genes: UMNK88_418
   Rhea 15909, 15910; KEGG R05320; MetaNetX MNXR104730

174. UDP-N-acetyl-D-galactosamine pyrophosphohydrolase (periplasm), EC 3.6.1.45
   H2O + UDP-N-acetyl-D-galactosamine → N-Acetyl-D-galactosamine 1-phosphate + 2 H+ + UMP  (periplasm)
   Genes: UMNK88_533
   MetaNetX MNXR105017

175. N-acetyl-D-galactosamine 1-phosphatase (periplasm), EC 3.1.3.10
   N-Acetyl-D-galactosamine 1-phosphate + H2O → N-Acetyl-D-galactosamine + Phosphate  (periplasm)
   MetaNetX MNXR95233

176. UDP-N-acetyl-D-glucosamine pyrophosphohydrolase (periplasm), EC 3.6.1.45
   H2O + UDP-N-acetyl-D-glucosamine → N-Acetyl-D-glucosamine 1-phosphate + 2 H+ + UMP  (periplasm)
   Genes: UMNK88_533
   MetaNetX MNXR105020

177. N-acetyl-D-glucosamine 1-phosphatase (periplasm), EC 3.1.3.10
   N-Acetyl-D-glucosamine 1-phosphate + H2O → N-Acetyl-D-glucosamine + Phosphate  (periplasm)
   MetaNetX MNXR95245

178. Alpha,alpha-trehalase (periplasm), EC 3.2.1.28
   H2O + Trehalose → 2 D-Glucose  (periplasm)
   Genes: UMNK88_1511
   Rhea 20868, 20869; KEGG R00010, R06103; MetaNetX MNXR95163

179. UDPgalactose pyrophosphohydrolase, EC 3.6.1.45
   H2O + UDPgalactose → Alpha-D-Galactose 1-phosphate + 2 H+ + UMP  (periplasm)
   Genes: UMNK88_533
   MetaNetX MNXR105060

180. D-galactose 1-phosphatase, EC 3.1.3.94
   Alpha-D-Galactose 1-phosphate + H2O → D-Galactose + Phosphate  (periplasm)
   Genes: UMNK88_1157
   Rhea 29316, 29317; KEGG R10622; MetaNetX MNXR99922

181. UDPglucose pyrophosphohydrolase, EC 3.6.1.8, 3.6.1.45, 3.6.1.9
   H2O + UDPglucose → D-Glucose 1-phosphate + 2 H+ + UMP  (periplasm)
   Genes: UMNK88_533
   Rhea 29558, 29557; KEGG R00287; MetaNetX MNXR143430

182. UDP-D-glucuronate pyrophosphohydrolase (periplasm)
   H2O + UDP-D-glucuronate → D-Glucuronate 1-phosphate + 2 H+ + UMP  (periplasm)
   Genes: UMNK88_533
   Rhea 29562, 29559; MetaNetX MNXR105055

183. Glucuronate 1-phosphate phosphatase (periplasm)
   D-Glucuronate 1-phosphate + H2O → D-Glucuronate + Phosphate  (periplasm)
   MetaNetX MNXR100480

184. Uridine hydrolase, EC 3.2.2.3
   H2O + Uridine → D-Ribose + Uracil  (cytosol)
   Genes: UMNK88_2707 or UMNK88_688 or UMNK88_28
   Rhea 15580, 15578; KEGG R01080; MetaNetX MNXR105161

185. Xylose isomerase, EC 5.3.1.5
   D-Xylose ⇌ D-Xylulose  (cytosol)
   Genes: xylA [UMNK88_4350]
   Rhea 22818, 22816; KEGG R01432; MetaNetX MNXR105253

186. Xylulokinase, EC 2.7.1.17
   ATP + D-Xylulose → ADP + H+ + D-Xylulose 5-phosphate  (cytosol)
   Genes: araB [UMNK88_61] or xylB [UMNK88_4349]
   Rhea 10966, 10965; KEGG R01639; MetaNetX MNXR105255

187. D Tagatose 1 phosphate kinase
   ATP + D-Tagatose-1-phosphate → ADP + H+ + D-Tagatose 1,6-biphosphate  (cytosol)
   Genes: pfkB [UMNK88_2187]
   MetaNetX MNXR104664

188. Cellobiose hydrolase, EC 3.2.1.86
   Cellobiose 6 phosphate → D-Glucose 6-phosphate + D-Glucose  (cytosol)
   Genes: UMNK88_1954
   KEGG R06112, R00839; MetaNetX MNXR96758

189. Cellobiose hydrolase, EC 3.2.1.21, 3.2.1.74
   Cellobiose → 2 D-Glucose  (cytosol)
   Genes: UMNK88_1954
   KEGG R00306, R06104; MetaNetX MNXR96241

190. Chitobiose-6-phosphate hydrolase
   Chitobiose-6-phosphate + H2O → N-Acetyl-D-glucosamine 6-phosphate + N-Acetyl-D-glucosamine  (cytosol)
   Genes: UMNK88_2198
   MetaNetX MNXR96671 Closed in the default model.

191. L-fucose isomerase, EC 5.3.1.3
   D Arabinose ⇌ D-Ribulose  (cytosol)
   Genes: fucI [UMNK88_3487]
   Rhea 13849, 13852; KEGG R01577; MetaNetX MNXR95909

192. Salicin hydrolase, EC 3.2.1.21
   H2O + Salicin → 2-(Hydroxymethyl)phenol + D-Glucose  (cytosol)
   Genes: UMNK88_1954
   MetaNetX MNXR104263

193. Galactosamine-6-phosphate isomerase
   N Acetyl D galactosamine 6 phosphate → D-Tagatose 6-phosphate  (cytosol)
   Genes: UMNK88_3900
   MetaNetX MNXR95235

194. Phosphofructokinase, EC 2.7.1.11, 2.7.1.144, 2.7.1.56
   ATP + D-Tagatose 6-phosphate → ADP + H+ + D-Tagatose 1,6-biphosphate  (cytosol)
   Genes: pfkA [UMNK88_4753]
   Rhea 12420, 12421; KEGG R03236; MetaNetX MNXR102509

195. Gamma-glutamyl-gamma aminobutyric acid dehydrogenase, EC 1.2.1.-
   Gamma-glutamyl-gamma-butyraldehyde + H2O + NADP+ ⇌ Gamma-glutamyl-gamma aminobutyric acid + 2 H+ + NADPH  (cytosol)
   Genes: puuC [UMNK88_1636]
   Rhea 28410, 28412; KEGG R07418; MetaNetX MNXR100113

196. Gamma-glutamyl-gamma-aminobutyric acid hydrolase, EC 3.5.1.94
   Gamma-glutamyl-gamma aminobutyric acid + H2O → 4-Aminobutanoate + L-Glutamate  (cytosol)
   Genes: UMNK88_1634
   Rhea 19740, 19739; KEGG R07419; MetaNetX MNXR100114

197. Gamma glutamyl putrescine synthase, EC 6.3.1.11
   ATP + L-Glutamate + Putrescine → ADP + Gamma-glutamyl-putrescine + H+ + Phosphate  (cytosol)
   Genes: UMNK88_1630
   MetaNetX MNXR100132

198. Gamma glutamyl putrescine oxidase
   Gamma-glutamyl-putrescine + H2O + O2 → Gamma-glutamyl-gamma-butyraldehyde + Hydrogen peroxide + Ammonium  (cytosol)
   Genes: puuB [UMNK88_1637]
   MetaNetX MNXR100131

Subsystem: Alternate Carbon Metabolism